GRIN3A (glutamate receptor, ionotropic, N-methyl-D-aspartate 3A)
Signalling relations curated in SPIKE. Organism: Homo sapiens.

Member of: GRIN (family)